Caption: The flow diagram of data analysis.
Paper: Integrated Analysis Reveals S100a8/a9 Regulates Autophagy and Apoptosis through the MAPK and PI3K-AKT Signaling Pathway in the Early Stage of Myocardial Infarction. Weijue Yi, et al. Cells. 2022 Jun;11(12):1911. PMC9221389, F1
Pathway figure: Integrated Analysis Reveals S100a8/a9 Regulates Autophagy and Apoptosis through the MAPK and PI3K-AKT Signaling Pathway in the Early Stage of Myocardial Infarction
